Automatic matches of the figure's words to Homo sapiens gene names (unchecked): PRKACB, PRKAB2, PFKM, PRKACA, PRKAG2, PRKAG1, PAEP, PRKAA2, PRKAB1, PRKAG3, PRKAR1B, PRKACG, PRKAR1A, AKT1, PRKAR2A, PRKAA1, PRKAR2B

Caption: Glycolysis pathway showing how increased PFK-2/FBPase-2 expression and phosphorylation, stimulates glycolysis via increased fructose-2,6-bisphosphate synthesis acting as a powerful allosteric activator of PFK-1. The arrows show how the changes observed in PE are predicted to increase renal glycolysis. PFK-1 phosphofructokinase 1, PFK-2/FBPase-2 6-phosphofructokinase-2-kinase/fructose-2,6-bisphosphatase, Fru 2,6-P2 fructose 2,6-bisphosphate, PEP phosphoenolpyruvate, AMPK AMP-activated protein kinase, PKA protein kinase A, PKB protein kinase B
Paper: Increased expression and phosphorylation of 6-phosphofructo-2-kinase/fructose-2,6-bisphosphatase isoforms in urinary exosomes in pre-eclampsia. R. Ellis, et al. J Transl Med. 2019;17:60. PMC6394033, F5
Pathway figure: Glycolysis pathway showing how increased PFK-2/FBPase-2 expression and phosphorylation, stimulates glycolysis via increased fructose-2,6-bisphosphate synthesis acting as a powerful allosteric activator of PFK-1
